Nsmaf, neutral sphingomyelinase (N-SMase) activation associated factor (Macaca mulatta)
============================================================

Lipid-related gene in the LIPID MAPS Proteome Database (LMP013411). Gene ID 353233. UniProt Q7TSY5.

Synonyms: FAN;
Alternate names: protein FAN; factor associated with neutral sphingomyelinase activation;
Map Location: 5q12
Summary: cytopasmic protein; mediates activation of sphingomyelinase and apoptosis [RGD, Feb 2006]
GO function: sphingomyelin phosphodiesterase activator activity (IMP)
GO process: positive regulation of apoptotic process (IDA); positive regulation of catalytic activity (IMP)
Domains: BEACH domain; GRAM domain; PH-BEACH domain; WD40-repeat-containing domain; WD40/YVTN repeat-like-containing domain; WD40_repeat